Chorismate biosynthesis in Treponema denticola (strain ATCC 35405 / DSM 14222 / CIP 103919 / JCM 8153 / KCTC 15104)

Class: Metabolic intermediate biosynthesis

Sub-pathway: chorismate from D-erythrose 4-phosphate and phosphoenolpyruvate
Step 7 of 7: Chorismate synthase, gene aroC (TDE_1132), UniProt Q73NM0, EC 4.2.3.5
  5-O-(1-carboxyvinyl)-3-phosphoshikimate = chorismate + phosphate [RHEA:21020]
  Cofactors: FMNH2
  Evidence for the pathway: by sequence model
